MNXR198977: L-cysteine:[L-cysteinyl-carrier protein] ligase (AMP-forming)

Reaction: L-cysteinyl group + diphosphate + AMP = Peptidyl-carrier protein + ATP + L-cysteine
Not balanced or not checked.
Compounds:
- L-cysteinyl group (MNXM105991; chebi:32447), C3H6NOS*, charge 0, SMILES [*]C(=O)[C@@H](N)CS
- diphosphate (MNXM11; chebi:33019), HO7P2, charge -3, SMILES [H]OP(=O)([O-])OP(=O)([O-])[O-]
- AMP (MNXM728294; chebi:456215), C10H12N5O7P, charge -2, SMILES NC1=NC=NC2=C1N=CN2[C@@H]1O[C@H](COP(=O)([O-])[O-])[C@@H](O)[C@H]1O
- Peptidyl-carrier protein (MNXM162583; keggC:C21097), H4S*, charge 0, SMILES [H]S[*]([H])([H])[H]
- ATP (MNXM3; chebi:30616), C10H12N5O13P3, charge -4, SMILES NC1=NC=NC2=C1N=CN2[C@@H]1O[C@H](COP(=O)([O-])OP(=O)([O-])OP(=O)([O-])[O-])[C@@H](O)[C@H]1O
- L-cysteine (MNXM738068; chebi:35235), C3H7NO2S, charge 0, SMILES [NH3+][C@@H](CS)C(=O)[O-]
EC numbers: 6.2.1.69 (L-cysteine--[L-cysteinyl-carrier protein] ligase)

The same reaction in each source database:
- KEGG R12767 (L-cysteine:[L-cysteinyl-carrier protein] ligase (AMP-forming)): ATP + L-Cysteine + Peptidyl-carrier protein <=> AMP + Diphosphate + L-Cysteinyl-protein
